MNXR134009: aldose 1-epimerase

Reaction: alpha-D-fucose = beta-D-fucose
Mass and charge balanced.
Compounds:
- alpha-D-fucose (MNXM1364299; chebi:42564), C6H12O5, charge 0, SMILES C[C@H]1O[C@H](O)[C@H](O)[C@@H](O)[C@H]1O
- beta-D-fucose (MNXM7115; chebi:27442), C6H12O5, charge 0, SMILES C[C@H]1O[C@@H](O)[C@H](O)[C@@H](O)[C@H]1O
EC numbers: 5.1.3.3 (aldose 1-epimerase)

The same reaction in each source database:
- SABIO-RK 9798: alpha-D-Fucose = beta-D-Fucose
